The genes responsible for posttranslational modification and processing of bacterial lipoprotein precursors

Lipoproteins are a functionally diverse class of secreted bacterial proteins characterized by an N-terminal lipid moiety. The lipid moiety serves to anchor these proteins to the cell surface. Lipoproteins are synthesized as pre-prolipoproteins and mature by post-translational modifications.

Precursor lipoproteins are post-translationally modified by phosphatidylglycerol–pre-prolipoprotein diacylglyceryl transferase (Lgt) and prolipoprotein signal peptidase (LspA). In Gram-negative bacteria and probably also in mycobacteria, lipoproteins are further processed by apolipoprotein N-acyltransferase (Lnt).

(See Illustration)

Literature:
Lipoprotein synthesis in mycobacteria. Rezwan M Microbiology (Reading, England) 2007 Mar, PMID 17322184

These are the curators' notes on the SEED subsystem Lipoprotein Biosynthesis.